# Diabetic Neuropathies
Organism: Homo sapiens
Source: DisGeNet, disease

Members (14):
1. CASP3, CAT, CHRM2, GRM5, HGF, INSR, LEPR, MME, MMP2, MMP9, NTF3, SGK1, TGFB1, TLR4